A KEGG ortholog group

[Reactions catalysed]
RNA terminal-2',3'-cyclic-phosphate + H2O <=> RNA 2'-terminal-phosphate (R11786)

[Functional classification]
KEGG Orthology (KO) > Brite Hierarchies > Protein families: genetic information processing > Transfer RNA biogenesis
Enzymes > 3. Hydrolases > 3.1  Acting on ester bonds > 3.1.4  Phosphoric-diester hydrolases > 3.1.4.58  this ortholog
Transfer RNA biogenesis > Prokaryotic type > tRNA spricing factors > Other tRNA splicing factors

This ortholog is RNA 2',3'-cyclic 3'-phosphodiesterase.
KEGG ortholog K01975
Symbol: thpR
EC: 3.1.4.58

[Genes in model organisms]
Escherichia coli K-12 MG1655: thpR
Bacillus subtilis subsp. subtilis 168: ytlP
Pseudomonas aeruginosa PAO1: ligT

[Cross-references]
COG: COG1514

[References]
Remus BS et al. Structure and mechanism of E. coli RNA 2',3'-cyclic phosphodiesterase. RNA 20:1697-705 (2014) doi:10.1261/rna.046797.114
Kanai A et al. Characterization of a heat-stable enzyme possessing GTP-dependent RNA ligase activity from a hyperthermophilic archaeon, Pyrococcus furiosus. RNA 15:420-31 (2009) doi:10.1261/rna.1122109
